B4GALT3 (Beta-1,4-galactosyltransferase 3, O60512), Homo sapiens

Lipid metabolism enzyme curated in SwissLipids (SLP:000000790). Curated reactions: 1.

1. UDP-alpha-D-galactose + N-acetyl-beta-D-glucosaminyl-(1->3)-beta-D-galactosyl-(1->4)-beta-D-glucosyl-(11)-ceramide => H+ + UDP + beta-D-galactosyl-(1->4)-N-acetyl-beta-D-glucosaminyl-(1->3)-beta-D-galactosyl-(1->4)-beta-D-glucosyl-(11)-ceramide (RHEA:31500)